Enzyme: indolepyruvate ferredoxin oxidoreductase
EC 1.2.7.8
Class: Oxidoreductases > Acting on the aldehyde or oxo group of donors > With an iron-sulfur protein as acceptor
Systematic name: 3-(indol-3-yl)pyruvate:ferredoxin oxidoreductase (decarboxylating, CoA-indole-acetylating)
Also called: 3-(indol-3-yl)pyruvate synthase (ferredoxin); IOR

[Reaction]
* (indol-3-yl)pyruvate + CoA + 2 oxidized ferredoxin = S-2-(indol-3-yl)acetyl-CoA + CO2 + 2 reduced ferredoxin + H+

[Reactions in KEGG]
* Indolepyruvate + CoA + Oxidized ferredoxin <=> S-2-(Indol-3-yl)acetyl-CoA + CO2 + Reduced ferredoxin (R07161)

[Substrates]
* (indol-3-yl)pyruvate; CoA; oxidized ferredoxin

[Products]
* S-2-(indol-3-yl)acetyl-CoA; CO2; reduced ferredoxin; H+

[Comment]
* Contains thiamine diphosphate and [4Fe-4S] clusters. Preferentially utilizes the transaminated forms of aromatic amino acids and can use phenylpyruvate and p-hydroxyphenylpyruvate as substrates. This enzyme, which is found in archaea, is a member of the 2-oxoacid oxidoreductases, a family of enzymes that oxidatively decarboxylate different 2-oxoacids to form their CoA derivatives, and are differentiated based on their substrate specificity. For examples of other members of this family, see EC 1.2.7.3, 2-oxoglutarate synthase and EC 1.2.7.7, 3-methyl-2-oxobutanoate dehydrogenase (ferredoxin).

[Orthologs]
* indolepyruvate ferredoxin oxidoreductase, beta subunit (iorB, K00180)
* indolepyruvate ferredoxin oxidoreductase (K04090)
* indolepyruvate ferredoxin oxidoreductase, alpha subunit (iorA, K00179)

[History]
* EC 1.2.7.8 created 2003

[References]
* Mai X and Adams MW. Indolepyruvate ferredoxin oxidoreductase from the hyperthermophilic archaeon Pyrococcus furiosus. A new enzyme involved in peptide fermentation. J Biol Chem 269:16726-32 (1994) PMID:8206994
* Siddiqui MA et al. Indolepyruvate ferredoxin oxidoreductase from Pyrococcus sp. KOD1 possesses a mosaic structure showing features of various oxidoreductases. Mol Gen Genet 254:433-9 (1997) PMID:9180697
* Tersteegen A et al. Structures and functions of four anabolic 2-oxoacid oxidoreductases in Methanobacterium thermoautotrophicum. Eur J Biochem 244:862-8 (1997) PMID:9108258
* Schut GJ et al. 2-keto acid oxidoreductases from Pyrococcus furiosus and Thermococcus litoralis. Methods Enzymol 331:144-58 (2001) PMID:11265457
